A mathematical model

Component B
  values: F = 0.48 micromolar, n2 = 1, K2 = 0.8532 per micromolar
  B = F * n2 * K2 * Cp / (1 + K2 * F)
Component R
  values: Vmax = 0.009433 flux, Km = 198 micromolar, age = 5
  R = ISF * Vmax * fu * C / (Km + fu * C)
  fu = F / (F + B)
  ISF = -8.3212 + 2.0401 * age + 4.1962 * log10(age * 365)
Component Ca
  values: Ca = 6.6685 micromolar, Va = 2148 ml, Vv = 3431 ml
  d(Ca)/dtime = Qc * (Cv - Ca) / (Va + Vv)
Component Cv
  Cv = Q * C / P / Qc
Component C
  values: C = 0 micromolar, V = 1454 ml
  d(C)/dtime = (Q * (Ca - C / P) - R * 1) / V
Component model_constants
  values: Q = 1221.34 flow, P = 15.61, Qc = 6445.65 flow

This is An Age-Dependent Physiologically Based Pharmokinetic Model of Methadone Distribution and Metabolism (CellML model, repository ModelEngineering/ExplorerSB).

Publication: PMID 16758333

This CellML version of the model has been checked in COR and PCEnv. It will recreate published results, although it only models a single organ (the liver) as well as the veins and arteries, and is based on a 5 year old boy. The model cannot replicate the population analysis described in the paper, which needs stochastic tools that are unavailable to CellML at present.
Abstract: Limited pharmacokinetic (PK) and pharmacodynamic (PD) data are available to use in methadone dosing recommendations in pediatric patients for either opioid abstinence or analgesia. Considering the extreme inter-individual variability of absorption and metabolism of methadone, population-based PK would be useful to provide insight into the relationship between dose, blood concentrations, and clinical effects of methadone. To address this need, an age-dependent physiologically based pharmacokinetic (PBPK) model has been constructed to systematically study methadone metabolism and PK. The model will facilitate the design of cost-effective studies that will evaluate methadone PK and PD relationships, and may be useful to guide methadone dosing in children. The PBPK model, which includes whole-body multi-organ distribution, plasma protein binding, metabolism, and clearance, is parameterized based on a database of pediatric PK parameters and data collected from clinical experiments. The model is further tailored and verified based on PK data from individual adults, then scaled appropriately to apply to children aged 0-24 months. Based on measured variability in CYP3A enzyme expression levels and plasma orosomucoid (ORM2) concentrations, a Monte-Carlo-based simulation of methadone kinetics in a pediatric population was performed. The simulation predicts extreme variability in plasma concentrations and clearance kinetics for methadone in the pediatric population, based on standard dosing protocols. In addition, it is shown that when doses are designed for individuals based on prior protein expression information, inter-individual variability in methadone kinetics may be greatly reduced.
The complete original paper reference is cited below:
Population-based analysis of methadone distribution and metabolism using an age-dependent physiologically based pharmacokinetic model, Feng Yang, Xianping Tong, D. Gail. McCarver, Ronald N. Hines and Daniel A. Beard, 2006, Journal of Pharmacokinetics and Pharmacodynamics , volume 33, issue 4. PubMed ID: 16758333